Application of nanotechnology in MS and KOA treatment targeting TRPA1 inhibition
TRPA1-Related Diseases and Applications of Nanotherapy. Dongki Yang, et al. Int J Mol Sci. 2024 Sep;25(17). PMC11395144, F3

Application of nanotechnology in MS and KOA treatment targeting TRPA1 inhibition. (a) The use of solid lipid nanoparticles (SLNs) to deliver anti-inflammatory drugs with poor bioavailability could improve drug stability and delivery, potentially enabling effective MS treatment to prevent demyelination by inhibiting the TRPA1/NF-kB/GFAP signaling pathway.; (b) Nanoemulsion (SP-NE) with excellent stability, manufactured by extracting essential oil from pickling powder, a herbal medicine for KOA, through a high-pressure homogenization process, alleviates KOA synovitis by negatively regulating TRPA1 through AMPK-mTOR signaling. Red arrows: Pathway of disease suppression by nanoparticles, blue arrows: Pathway of disease development by TRPA1 activation

Text mining of the figure suggests these Homo sapiens genes: HLA-DRB1, SLN, TRPA1, GFAP, CAMKK2, SIRT1
